MNXR153209: Cardiolipin hydrolase (periplasm, n-C16:0)

Reaction: 1,2-dihexadecanoyl-sn-glycero-3-phosphate + dipalmitoyl phosphatidylglycerol = Cardiolipin (tetrahexadecanoyl, n-C16:0) + H2O
Mass and charge balanced.
Compounds:
- 1,2-dihexadecanoyl-sn-glycero-3-phosphate (MNXM731668; chebi:72859), C35H67O8P, charge -2, SMILES CCCCCCCCCCCCCCCC(=O)OC[C@H](COP(=O)([O-])[O-])OC(=O)CCCCCCCCCCCCCCC
- dipalmitoyl phosphatidylglycerol (MNXM734041; chebi:60724), C38H75O10P, charge 0, SMILES CCCCCCCCCCCCCCCC(=O)OCC(COP(=O)(O)OCC(O)CO)OC(=O)CCCCCCCCCCCCCCC
- Cardiolipin (tetrahexadecanoyl, n-C16:0) (MNXM736425; biggM:clpn160), C73H140O17P2, charge -2, SMILES CCCCCCCCCCCCCCCC(=O)OCC(COP(=O)([O-])OCC(O)COP(=O)([O-])OCC(COC(=O)CCCCCCCCCCCCCCC)OC(=O)CCCCCCCCCCCCCCC)OC(=O)CCCCCCCCCCCCCCC
- H2O (WATER; mnx:WATER), H2O, charge 0, SMILES [H]O[H]

The same reaction in each source database:
- BiGG CLPNH160pp (Cardiolipin hydrolase (periplasm, n-C16:0)): H+ + 1,2-dihexadecanoyl-sn-glycerol 3-phosphate + Phosphatidylglycerol (dihexadecanoyl, n-C16:0) = Cardiolipin (tetrahexadecanoyl, n-C16:0) + H2O H2O
